Edible plant extracellular vesicles: An emerging tool for bioactives delivery
Edible plant extracellular vesicles: An emerging tool for bioactives delivery. Shi-Jie Fan, et al. Front Immunol. 2022;13:1028418. PMC9773994, F3

Interaction mechanism between EVs and curcumin. In vitro, curcumin-primed exosomes potently ameliorate cognitive function in AD model by inhibiting hyperphosphorylation of the Tau protein through the AKT/GSK-3β pathway. In vivo, Exo-Cur mediates various effects on cancer cells including proliferation, apoptosis, metastasis and anti-cancer drug resistance. Cur, curcumin; Exo, Exosomes; AD, Alzheimer’s disease; PTEN/PI3K/AKT, phosphatase and tensin homolog/phosphoinositide 3-kinase/protein kinase B; PDCD4, programmed cell death protein 4; GSK-3β, glucogen synthase kinase-3 beta; BBB, blood brain barrier.

Candidate Homo sapiens genes, from OCR of the figure and alias matching: MICE, GSK3B, PTEN, BAX
